Curated chemical-gene interactions, Comparative Toxicogenomics Database
Organism: organism not stated

The compound results in decreased activity of protein:
- ACHE (PMID 15957009)

Interactions in context:
- the compound inhibits the reaction [ACHE protein results in increased hydrolysis of acetylthiocholine iodide] (PMID 20466535)

Compound: Trichlorfon (MeSH D014236)
